A KEGG ortholog group

Functional classification:
* KEGG Orthology (KO) > Not Included in Pathway or Brite > Unclassified: metabolism > Enzymes with EC numbers

Name of this ortholog: lipoprotein N-acyltransferase
KEGG ortholog K27956
Symbol: lnb
EC: 2.3.1.-

References:
* Armbruster KM et al. Identification and characterization of the lipoprotein N-acyltransferase in Bacteroides. Proc Natl Acad Sci U S A 121:e2410909121 (2024) PMID:39495918
